# Vitamin K epoxide reductase complex subunit 1 (gene VKORC1, UniProt Q6B4J2, BMDBP00354)

Organism: Bos taurus
Type: enzyme
EC: 1.17.4.4
General function: Involved in vitamin-K-epoxide reductase (warfarin-sensi
Specific function: Involved in vitamin K metabolism. Catalytic subunit of the vitamin K epoxide reductase (VKOR) complex which reduces inactive vitamin K 2,3-epoxide to active vitamin K. Vitamin K is required for the gamma-carboxylation of various proteins, including clotting factors, and is required for normal blood coagulation, but also for normal bone development (By similarity).

## Associated metabolites
Vitamin K1 2,3-epoxide; Vitamin K1